Organism: Bacillus subtilis (strain 168)

Member: tRNA (guanine-N(7)-)-methyltransferase, gene trmB (BSU29900), UniProt O34522, EC 2.1.1.33
  guanosine(46) in tRNA + S-adenosyl-L-methionine = N(7)-methylguanosine(46) in tRNA + S-adenosyl-L-homocysteine [RHEA:42708] PMID:16600901
  Evidence for the pathway: curator inference (PMID:16600901)

Pathway: N(7)-methylguanine-tRNA biosynthesis (trna modification) in Bacillus subtilis (strain 168).
